Hippo signaling pathway
The role of YAP/TAZ in energy metabolism in the heart. Toshihide Kashihara, et al. J Cardiovasc Pharmacol. ;74(6):483-490. PMC6905197, Figure 1

Schematic representation of the Hippo signaling pathway. In response to activation of upstream signaling, MST1/2 interacts with SAV1 and phosphorylates LATS1/2 and MOB1A/B. LATS1/2 in turn phosphorylates and inhibits YAP/TAZ by causing cytoplasmic retention and degradation. Unphosphorylated YAP/TAZ translocates into the nucleus and act as transcription coactivators by interacting with various transcription factors, resulting in cell survival, proliferation, hypertrophy, and changes in metabolism.

Candidate Homo sapiens genes, from OCR of the figure and alias matching: SAV1, MST1, MOB1A, LATS1
